EC 1.14.14.62: salviol synthase

Other names: CYP71BE52
Class: Oxidoreductases (EC 1.-.-.-) > Acting on paired donors, with incorporation or reduction of molecular oxygen. The oxygen incorporated need not be derived from O2 (EC 1.14.-.-) > With reduced flavin or flavoprotein as one donor, and incorporation of one atom of oxygen (EC 1.14.14.-)
Reaction catalysed:
- ferruginol + reduced [NADPH--hemoprotein reductase] + O2 = salviol + oxidized [NADPH--hemoprotein reductase] + H2O + H(+)
Rhea reactions: ferruginol + reduced [NADPH--hemoprotein reductase] + O2 = salviol + oxidized [NADPH--hemoprotein reductase] + H2O + H(+) (RHEA:55436)
Comments:
- Isolated from the plant Salvia pomifera (apple sage).
Cofactors recorded on its proteins: heme (1)
Pathways recorded on its proteins:
- Secondary metabolite biosynthesis; terpenoid biosynthesis (1)

Swiss-Prot proteins (1 in 1 organisms):
- Salvia pomifera (Apple sage): CYP71BE52 (A0A0S1TQ04)
